Regulator: CX3CL1 (C-X3-C motif chemokine ligand 1)
Organism: Homo sapiens
Source: CollecTRI2
Regulator class: other regulator or complex
Content: signed links from curated resources and from text mining of abstracts (ExTRI2); counts in brackets are statements of an increase or a decrease

Activated targets (2):
- CX3CL1 (C-X3-C motif chemokine ligand 1): GOA
- CX3CR1 (C-X3-C motif chemokine receptor 1): GOA
